MNXR186234: reaction in the MetaNetX namespace

Reaction: Oxoicosatetraenoates (MNXM1100982) + H2O (WATER) = Hydroperoxy-icosatetraenoates (MNXM1101163)
Not balanced or not checked.

The same reaction in each source database:
- ModelSEED rxn45316: Hydroperoxy-icosatetraenoates = H2O + Oxoicosatetraenoates
